Causal activity model. Organism: Danio rerio.

1. activity of pth2 [mutant phenotype: PMID 35243231]
   is causally upstream of or within startle response [mutant phenotype: PMID 35243231]
2. activity of pth2 [mutant phenotype: PMID 35243231]
   is causally upstream of or within swimming behavior [mutant phenotype: PMID 35243231]

Gene products: pth2

Model: Startle response enabled by pth2 Drer